Caption: (A) In HCC193 cells, apoptosis is primarily activated through the extrinsic pathway. Cell surface death receptors are activated by ligands such as TNFα and TRAIL, leading to the activation of the extrinsic apoptotic signaling cascade through initiator caspase-8. IAPs exert their anti-apoptotic activity by inhibiting both this cascade as well as TNFα-mediated NF-κB signaling. BV6 blocks these effects by antagonizing IAPs, inducing their degradation, and enhancing TNFα secretion. (B) In H460 cells, apoptosis is primarily mediated through the intrinsic pathway. Here, cell stress triggers mitochondria to release the Apaf-1/cytochrome c complex, leading to the activation of the intrinsic pathway through caspase-9. BV6 prevents IAPs from inhibiting this cascade, and also induces their proteosomal degradation.
Paper: BV6, an IAP antagonist, activates apoptosis and enhances radiosensitization of non-small cell lung carcinoma in vitro. Wenyan Li, et al. J Thorac Oncol. ;6(11):1801-1809. PMC3196825, F7
Pathway figure: BV6, an IAP antagonist, activates apoptosis and enhances radiosensitization of non-small cell lung carcinoma in vitro
